Organism: Homo sapiens

Regulation collected from pathway and interaction resources:
- SRC (Proto-oncogene tyrosine-protein kinase Src) activates [this gene product] [Adhesome, HPRD, HPRD-phos, Li2012, PhosphoPoint, PhosphoSite, SIGNOR, Wang, dbPTM, iPTMnet, phosphoELM; PMID 12235291, 16497976, 17389395, 18669648, 19901323, 12522270, 15592455, 17081983, 11349134, 15951569, 18083107, 19534553]
- ABL1 (Tyrosine-protein kinase ABL1) acts on [this gene product] [Adhesome, HPRD, PhosphoPoint, SPIKE, Wang; PMID 10194451, 19380743, 16858728, 20841568]
- EGFR (Epidermal growth factor receptor) acts on [this gene product] [BEL-Large-Corpus, CancerCellMap, HINT, HPRD, NetPath, PhosphoPoint, SPIKE, Wang; PMID 11349134, 22973453, 31585087, 15951569]
- MET (Hepatocyte growth factor receptor) acts on [this gene product] [HINT, HPRD, Lit-BM-17, PhosphoPoint, Wang; PMID 15735664, 19713535, 24728074]
- CSF1R (Macrophage colony-stimulating factor 1 receptor) acts on [this gene product] [HPRD, PhosphoPoint; PMID 15735664]
- Signalling regulators without a cited paper, each activates [this gene product]: CLTC [Cui2007, Wang]
- E2F4 (Transcription factor E2F4) regulates transcription of [this gene product] [HTRIdb; PMID 17531812]
- PBX1 (Pre-B-cell leukemia transcription factor 1) induces transcription of [this gene product] [ExTRI, Pavlidis2021; PMID 24052111]
- PKNOX1 (Homeobox protein PKNOX1) induces transcription of [this gene product] [ExTRI, Pavlidis2021; PMID 24052111]
- hsa-miR-184 targets the mRNA of [this gene product] [miRTarBase, ncRDeathDB; PMID 24183204]
- hsa-miR-205-5p targets the mRNA of [this gene product] [miR2Disease, miRTarBase, miRecords; PMID 19033458]
- Phosphorylation at Tyr986 by SRC [HPRD, KEA, Li2012, PhosphoSite, SIGNOR, dbPTM, phosphoELM; PMID 12235291, 16497976, 17389395, 18669648, 19901323, 12522270, 15592455, 17081983, 11349134, 15951569, 18083107, 19534553]
- Phosphorylation at Tyr987 by SRC [HPRD, KEA, PhosphoSite, SIGNOR, phosphoELM; PMID 12235291, 16497976]
- Binding partners, no direction known: BCAR1 [Adhesome, HPRD, Lit-BM-17; PMID 11158326]; CBL [Adhesome, HPRD, Wang; PMID 12504111, 15668240, 19380743, 19880507]; COX5B [Cui2007, Wang]; EPHA2 [DIP, HINT; PMID 22244754]; FLNA [Adhesome, Wang; PMID 15557176]; FLNC [HPRD, Lit-BM-17; PMID 11739414]; FZD2 [Cui2007, Wang]; GAB2 [Cui2007, Wang]; GRAP [SPIKE, Wang; PMID 15456754]; GRB2 [Adhesome, HINT, SPIKE, Wang; PMID 19380743, 21706016, 15456754]; [this gene product] [HINT, NetPath; PMID 22330088, 24704254, 28792888, 33724834, 11349134, 19825976]; ITSN1 [DOMINO, IntAct, Lit-BM-17, SPIKE; PMID 18692052]; SMAD3 [Cui2007, Wang]; SORBS1 [Adhesome, HPRD, Lit-BM-17, SPIKE, Wang; PMID 12504111]; SORBS3 [Adhesome, HPRD, Lit-BM-17, Wang; PMID 16302969]

Intercellular roles and location: intracellular, plasma membrane, receptor
NetPath pathways: Epidermal growth factor receptor (EGFR); Fibroblast growth factor-1 (FGF1); Interleukin-6 (IL-6); Thymic stromal lymphopoietin (TSLP)
SignaLink pathways: Receptor tyrosine kinase

Target: INPPL1
Identifier: O15357
Protein name: Phosphatidylinositol 3,4,5-trisphosphate 5-phosphatase 2